Regulon: FabR regulon
Organism: Xanthomonas campestris pv. campestris str. ATCC 33913
Source: RegPrecise 3
Regulator type: Transcription factor
Regulation mode: repressor
Size: 3 genes in 2 operons
Method: comparative genomics reconstruction; positions are relative to the first gene's start codon
Biological process: Fatty acid biosynthesis
Effector: Unsaturated acyl-CoA; Unsaturated acyl-ACP
Regulator family: TetR
Regulator locus tag: XCC3880
Regulog: FabR - Xanthomonadales

Regulated operons:
- desC-desB. Site: GATATACAACTGTATACA at -31 (score 5.9). Genes: desC (XCC3879): Flavodoxin reductases (ferredoxin-NADPH reductases) family 1; desB (XCC3878): Acyl-CoA delta-9-desaturase, DesB.
- fabR2. Site: TGTATACAGTTGTATATC at -62 (score 5.9). Genes: fabR2 (XCC3880): Unsaturated fatty acid biosythesis repressor FabR, TetR family.
